Pathway figure: Cell cycle signaling and key proteins
Paper: Analysis of Nicotine Toxicity and Mechanisms of Senescence in Nucleus Pulposus Cells Using Network Toxicology and Molecular Docking Technique. Chen Jiang, et al. JOR Spine. 2025 Jun;8(2). PMC11956214, F8
Text mining of the figure suggests these Homo sapiens genes: ATRX, ME1, PCNA, CYC1, CDK2, AN, MAL

Caption: (A) Cell cycle signaling and key proteins. (B) Apelin signaling pathway and key proteins. (C) Nicotinate and nicotinamide metabolism and key proteins
